ACY1 (Homo sapiens): relations recorded in KEGG
These relations were computed from reaction records, so a cited paper may support only one of the underlying steps.

ACY1 catalyses a step that follows the step catalysed by ACHE; ACOT12 [PMID 6109001, 9518469, 16951743, 16951744]; ACYP2; AMDHD2 [PMID 9518469]; ASPA; BCHE; GGH; OPLAH.